Text mining of the figure suggests these Homo sapiens genes: JAK2, CTNNB1, KRAS, TF, RAC1, PTEN, EGF, TNF, F3, MTOR, MIR19A, MIR93, MIR9-3, MIR106B

Caption: Overview on factors affecting F3 gene and TF-involved signaling pathways progressing cancer. The right and bottom parts of the figure show the positive and negative effectors affecting the expression of TF gene, with blue arrows indicating positive effectors and red arrows indicating negative effectors. Activation of the mTOR pathway, inflammatory cytokines such as TNF, activation of proto-oncogenes such as KRAS, inactivation of PTEN and P53, growth factors such as EGF, FGF and VEGF, and hypoxia are positive effectors. On the other hand microRNAs such as miR19 and miR19a are negative effectors of the expression of TF gene. The top part of the figure shows how TF works in angiogenesis, invasion, metastasis, tumor cell growth, and carcinogenesis. On the one hand, TF leads to uncontrolled growth of cancer cells by activating the JAK2-STAT5 pathway, which prevents the apoptosis of cancer cells, and on the other hand, by activating RTKs, it promotes the growth of tumor cells. TF leads to increased angiogenesis and metastasis of tumor cells by increasing VEGF and inhibiting TSP. TF activates rac1, which in turn activates PKA and regulates MAPK, leading to the growth and metastasis of cancer cells. TF activates PAR2, which in turn leads to increased angiogenesis, invasion, and metastasis of cancer cells in several ways. On the one hand, it leads to increased VEGF, bEGF, IL8, and βTGF- and, therefore angiogenesis, invasion, and metastasis of tumor cells. Moreover, it stabilizes β-catenin and causes invasion of tumor cells. PAR2 also activates MAPK and ERK1/2 pathways, and increases β-arrestin, which phosphorylates cofilin, leading to the polymerization of actin filaments at the edge of invading cells and thus increasing invasion and metastasis of tumor cells. TF activates the signaling pathways PI3K/AKT, MAPK, and FAK by binding to integrins α6β1 and β3vα
Paper: Tissue factor (coagulation factor III): a potential double-edge molecule to be targeted and re-targeted toward cancer. Seyed Esmaeil Ahmadi, et al. Biomark Res. 2023;11:60. PMC10242999, F3
Pathway figure: Tissue factor (coagulation factor III): a potential double-edge molecule to be targeted and re-targeted toward cancer
